Pathway: L-lysine biosynthesis via DAP pathway
Organism: Halorhodospira halophila (strain DSM 244 / SL1) (Ectothiorhodospira halophila (strain DSM 244 / SL1))

Class: Amino-acid biosynthesis

Sub-pathway: (S)-tetrahydrodipicolinate from L-aspartate
Step 3 of 4: 4-hydroxy-tetrahydrodipicolinate synthase, gene dapA (Hhal_2198), UniProt A1WZ50, EC 4.3.3.7
  L-aspartate 4-semialdehyde + pyruvate = (2S,4S)-4-hydroxy-2,3,4,5-tetrahydrodipicolinate + H2O + H(+) [RHEA:34171]
  Location: Cytoplasm
  Evidence for the pathway: by sequence model
Step 4 of 4: 4-hydroxy-tetrahydrodipicolinate reductase, gene dapB (Hhal_1474), UniProt A1WX29, EC 1.17.1.8
  (S)-2,3,4,5-tetrahydrodipicolinate + NAD(+) + H2O = (2S,4S)-4-hydroxy-2,3,4,5-tetrahydrodipicolinate + NADH + H(+) [RHEA:35323]
  (S)-2,3,4,5-tetrahydrodipicolinate + NADP(+) + H2O = (2S,4S)-4-hydroxy-2,3,4,5-tetrahydrodipicolinate + NADPH + H(+) [RHEA:35331]
  Location: Cytoplasm
  Evidence for the pathway: by sequence model

Sub-pathway: LL-2,6-diaminopimelate from (S)-tetrahydrodipicolinate (succinylase route)
Step 3 of 3: Succinyl-diaminopimelate desuccinylase, gene dapE (Hhal_1471), UniProt A1WX26, EC 3.5.1.18
  N-succinyl-(2S,6S)-2,6-diaminopimelate + H2O = (2S,6S)-2,6-diaminopimelate + succinate [RHEA:22608]
  Cofactors: Zn(2+), Co(2+)
  Function: Catalyzes the hydrolysis of N-succinyl-L,L-diaminopimelic acid (SDAP), forming succinate and LL-2,6-diaminopimelate (DAP), an intermediate involved in the bacterial biosynthesis of lysine and meso-diaminopimelic acid, an essential component of bacterial cell walls.
  Evidence for the pathway: by sequence model

Sub-pathway: DL-2,6-diaminopimelate from LL-2,6-diaminopimelate
Step 1 of 1: Diaminopimelate epimerase, gene dapF (Hhal_1200), UniProt A1WWB3, EC 5.1.1.7
  (2S,6S)-2,6-diaminopimelate = meso-2,6-diaminopimelate [RHEA:15393]
  Location: Cytoplasm
  Evidence for the pathway: by sequence model
